1-chloro-3-methylbenzene (cpd22761) in ModelSEED biochemistry

formula C7H7Cl, charge 0, mass 126.0; SMILES Cc1cccc(Cl)c1; InChIKey OSOUNOBYRMOXQQ-UHFFFAOYSA-N

Synonyms: 3-chlorotoluene

MetaCyc CPD-10654

Consumed in:
- NADH + O2 + H+ + 1-chloro-3-methylbenzene => NAD + 5-chloro-3-methyl benzene dihydrodiol (rxn25925)
- NADH + O2 + H+ + 1-chloro-3-methylbenzene => H2O + NAD + 3-chlorobenzyl alcohol (rxn25927, EC 1.14.13.-)
- O2 + 2 H+ + 1-chloro-3-methylbenzene + 2 Reduced-ferredoxins <=> H2O + 3-chlorobenzyl alcohol + 2 Oxidized-ferredoxins (rxn40934, EC 1.14.15.26)